A KEGG ortholog group

## Pathways
NF-kappa B signaling pathway (map04064)
Necroptosis (map04217)
NOD-like receptor signaling pathway (map04621)
IL-17 signaling pathway (map04657)
TNF signaling pathway (map04668)
Measles (map05162)
Epstein-Barr virus infection (map05169)

## Diseases
Primary central nervous system lymphoma (H02424)
Diffuse large B-cell lymphoma, not otherwise specified (H02434)
Familial Behcet-like autoinflammatory syndrome (H02592)

## Functional classification
KEGG Orthology (KO) > Brite Hierarchies > Protein families: metabolism > Peptidases and inhibitors
KEGG Orthology (KO) > Brite Hierarchies > Protein families: genetic information processing > Ubiquitin system
Enzymes > 3. Hydrolases > 3.4  Acting on peptide bonds (peptidases) > 3.4.19  Omega peptidases > 3.4.19.12  ubiquitinyl hydrolase 1
Peptidases and inhibitors > Cysteine peptidases > Family C64
Ubiquitin system > Deubiquitinating enzyme (DUB) > Ubiquitin-specific proteases (UBPs) > OTU

Name of this ortholog: tumor necrosis factor, alpha-induced protein 3
KEGG ortholog K11859
Symbol: TNFAIP3, A20, OTUD7C
EC: 3.4.19.12

## Genes in model organisms
Homo sapiens (human): TNFAIP3
Mus musculus (house mouse): Tnfaip3
Rattus norvegicus (rat): Tnfaip3
Danio rerio (zebrafish): tnfaip3

## Cross-references
GO: 0004843

## References
Wertz IE et al. De-ubiquitination and ubiquitin ligase domains of A20 downregulate NF-kappaB signalling. Nature 430:694-9 (2004) doi:10.1038/nature02794
Opipari AW Jr et al. The A20 cDNA induced by tumor necrosis factor alpha encodes a novel type of zinc finger protein. J Biol Chem 265:14705-8 (1990) PMID:2118515
